Prmt6, protein arginine N-methyltransferase 6 (Mus musculus)

Lipid-related gene in the LIPID MAPS Proteome Database (LMP003749). Gene ID 99890. UniProt Q6NZB1.

Synonyms: AW124876; BB233495; Hrmt1l6
Alternate names: protein arginine N-methyltransferase 6; HMT1 hnRNP methyltransferase-like 6; histone-arginine N-methyltransferase PRMT6
Map Location: 3 F3 3
EC Number: 2.1.1.-
Catalytic Activity: S-adenosyl-L-methionine + arginine-[histone] = S-adenosyl-L-homocysteine + N(omega)-methyl-arginine-[histone].
Disruption Phenotype: Embryonic fibroblasts from mutant mice display growth defects, premature senescence and increased levels of TP53 and multiple TP53 targets. In liver, knockdown disrupts the formation of a cAMP-mediated transcription complex involving CRTC2, reduces the expression of genes encoding gluconeogenic factors and decreases glucose output in primary hepatocytes, it also restores euglycemia in insulin-resistant mice. {ECO:0000269 PubMed:22904064, ECO:0000269 PubMed:24570487}.
Function: Arginine methyltransferase that can catalyze the formation of both omega-N monomethylarginine (MMA) and asymmetrical dimethylarginine (aDMA), with a strong preference for the formation of aDMA. Preferentially methylates arginyl residues present in a glycine and arginine-rich domain and displays preference for monomethylated substrates. Specifically mediates the asymmetric dimethylation of histone H3 'Arg-2' to form H3R2me2a. H3R2me2a represents a specific tag for epigenetic transcriptional repression and is mutually exclusive with methylation on histone H3 'Lys-4' (H3K4me2 and H3K4me3). Acts as a transcriptional repressor of various genes such as HOXA2, THBS1 and TP53. Repression of TP53 blocks cellular senescence. Also methylates histone H2A and H4 'Arg-3' (H2AR3me and H4R3me, respectively). Acts as a regulator of DNA base excision during DNA repair by mediating the methylation of DNA polymerase beta (POLB), leading to the stimulation of its polymerase activity by enhancing DNA binding and processivity. Methylates HMGA1. Regulates alternative splicing events. Acts as a transcriptional coactivator of a number of steroid hormone receptors including ESR1, ESR2, PGR and NR3C1. Promotes fasting-induced transcriptional activation of the gluconeogenic program through methylation of the CRTC2 transcription coactivator. {ECO:0000269 PubMed:22904064, ECO:0000269 PubMed:24570487}.
Ptm: Automethylation enhances its stability. {ECO:0000250}.
Similarity: Belongs to the class I-like SAM-binding methyltransferase superfamily. Protein arginine N- methyltransferase family. PRMT6 subfamily. {ECO:0000255 PROSITE- ProRule:PRU01015}.
Similarity: Contains 1 SAM-dependent MTase PRMT-type domain. {ECO:0000255 PROSITE-ProRule:PRU01015}.
Subcellular Location: Nucleus {ECO:0000250}.
Subunit: Interacts with EPB41L3 and NCOA1. {ECO:0000250}.
Reactome pathways: Chromatin modifying enzymes; Chromatin organization; RMTs methylate histone arginines
GO function: histone-arginine N-methyltransferase activity (IBA); histone binding (ISS); histone methyltransferase activity (ISS); histone methyltransferase activity (H2A-R3 specific) (ISS); histone methyltransferase activity (H3-R2 specific) (ISS); histone methyltransferase activity (H4-R3 specific) (ISS); protein-arginine omega-N asymmetric methyltransferase activity (ISS); protein-arginine omega-N monomethyltransferase activity (ISS)
GO process: DNA repair (IEA); histone arginine methylation (IBA); histone H3-R2 methylation (ISS); negative regulation of transcription, DNA-templated (ISS); peptidyl-arginine methylation, to asymmetrical-dimethyl arginine (ISS); regulation of transcription, DNA-templated (IBA); transcription, DNA-templated (IEA)
GO component: cytosol (IBA); nucleus (ISS)
Domains: Protein arginine N-methyltransferase; S-adenosyl-L-methionine-dependent methyltransferase